Ortholog: phostensin
KEGG ortholog K17559
Symbol: PPP1R18

## Functional classification
  KEGG Orthology (KO) > Brite Hierarchies > Protein families: metabolism > Protein phosphatases and associated proteins
  Protein phosphatases and associated proteins > Protein serine/threonine phosphatases > Phosphoprotein phosphatases (PPPs) > Protein phosphatase-1 > PP1-interacting proteins (PIPs)

## Genes in model organisms
  Homo sapiens (human): PPP1R18
  Mus musculus (house mouse): Ppp1r18
  Rattus norvegicus (rat): Ppp1r18
  Danio rerio (zebrafish): ppp1r18

## References
  Kao SC et al. Identification of phostensin, a PP1 F-actin cytoskeleton targeting subunit. Biochem Biophys Res Commun 356:594-8 (2007) PMID:17374523
